Equation: (S)-beta-bisabolene = (S)-beta-macrocarpene
Left side:
- (S)-beta-bisabolene [(S)-β-bisabolene]: CHEBI:49263; formula C15H24, charge 0; SMILES C=C(CCC=C(C)C)[C@@H]1CC=C(C)CC1
Right side:
- (S)-beta-macrocarpene [(S)-β-macrocarpene]: CHEBI:61344; formula C15H24, charge 0; SMILES CC1=CC[C@@H](C2=CCCC(C)(C)C2)CC1
Reaction SMILES (left to right): [H][C@@]1(C(=C)CCC=C(C)C)CC=C(C)CC1>>[H][C@@]1(C2=CCCC(C)(C)C2)CC=C(C)CC1
Status: approved, chemically balanced.

Enzymes curated in Swiss-Prot (2 proteins, 1 organisms):
- Zea mays (Maize): TPS11 (Q1EG72; physiological direction left-to-right; experimental; PMID:18524777); TPS6 (Q5GJ60; physiological direction left-to-right; experimental; PMID:18524777)

Literature: PMID:18524777

Enzyme classification: EC 5.5.1.17, (S)-beta-macrocarpene synthase
Cross-references: MetaCyc RXN-11903; KEGG R09625
Rhea entry RHEA:28282.
